# Tolylacetonitrile
KEGG compound C02596
Also called: o-Tolylacetonitrile; o-Methylbenzyl cyanide; 2-Methylbezeneacetonitrile

Properties:
  Formula: C9H9N
  Exact mass: 131.0735
  Mol weight: 131.1745

Cross-references:
  CAS: 22364-68-7
  PubChem: 5587
  ChEBI: 27982
  NIKKAJI: J55.009D
